Kinetic measurements of one enzymatic reaction
Arabidopsis thaliana: In phosphorous-containing anhydrides (EC 3.6.1), NUDT1 (Q9CA40). Source: A nudix enzyme removes pyrophosphate from dihydroneopterin triphosphate in the folate synthesis pathway of bacteria and plants (PMID 15611104).
  forward direction; cofactor Mg2+
Escherichia coli: (d)CTP diphosphatase (EC 3.6.1.65).
  forward direction; rate law Michaelis-Menten; recombinant; pH 9, 37 °C; kcat/Km(CTP) 0.00047 ± 0.00013 M^-1 s^-1, kcat 25.8 ± 1 s^-1, concentration(CTP) 0.0001 to 0.004 M, Km(CTP) 0.000551 ± 7.6e-05 M, concentration(Mg2+) 0.005 M, concentration(unknown compound) 3.333e-07 to 1.667e-06 katal l^-1, Vmax 0.001717 ± 6.667e-05 katal g^-1
Methanocaldococcus jannaschii: nucleoside-triphosphate diphosphatase (EC 3.6.1.9), MJ0226 (Q57679). Source: Structure-based identification of a novel NTPase from Methanococcus jannaschii (PMID 10404228).
  forward direction; recombinant; pH 7.6, 80 °C; concentration(unknown compound) 0.0001558 M, kcat 2.23 s^-1, kcat/Km(CTP) 1540 M^-1 s^-1, Km(CTP) 0.00145 M
Mus musculus: nucleoside-triphosphate diphosphatase (EC 3.6.1.9), Enpp1 (P06802). Source: Crystal structure of Enpp1, an extracellular glycoprotein involved in bone mineralization and insulin signaling (PMID 23027977).
  forward direction; recombinant; pH 9, 37 °C; concentration(CTP) 0 to 0.005 M, Km(CTP) 0.0012 M, kcat 8.7 s^-1
Mycobacterium smegmatis: ATP diphosphatase (EC 3.6.1.8).
  forward direction; rate law Michaelis-Menten; recombinant; pH 9.6, 37 °C; Vmax 5e-06 ± 3.333e-07 mol s^-1 g^-1, concentration(CTP) 0.0001 to 0.002 M, concentration(Mg2+) 0.005 M, Km(CTP) 0.0007 ± 0.0002 M, kcat 0.1583 ± 0.01167 s^-1, kcat/Km(CTP) 100 M^-1 s^-1, concentration(unknown compound) 0.05 mg/ml

Reaction: H2O + CTP <-> Diphosphate + CMP (SABIO-RK)